Organism: Alternaria alternata (Alternaria rot fungus) (Torula alternata)

Member: Cytochrome P450 monooxygenase ACRTS1, gene ACRTS1, UniProt L8AXV5, EC 1.-.-.-
  Cofactors: heme
  Function: Cytochrome P450 monooxygenase; part of the gene cluster that mediates the biosynthesis of the host-selective toxins (HSTs) ACR-toxins responsible for brown spot of rough lemon disease by the rough lemon pathotype (PubMed:22779742). ACR-toxins cause uncoupling of mitochondrial oxidative-phosphorylation similar to that of classic protonophore (PubMed:22846083). The structure of the major form of ACR-toxin (ACR-toxin I) consists of an alpha-dihydropyrone ring in a 19-carbon polyalcohol, a typical polyketide structure. Minor toxins were characterized as having a pyrone ring with polyalcohol side chains different in length and showing weaker toxicity (PubMed:22846083). The highly reducing polyketide synthase ACRTS2 has all necessary enzymatic domains for multiple cycles of condensation and beta-keto processing (PubMed:22779742). The cytochrome P450 monooxygenase ACRTS1 has also been shown to be essential for ACR-toxin biosynthesis, however its exact role in the pathway has not been elucidated yet (PubMed:22779742).
  Evidence for the pathway: experimental (PMID:22779742)
Member: Highly reducing polyketide synthase ACRTS2, gene ACRTS2, UniProt R4WH05, EC 2.3.1.-
  Function: Highly reducing polyketide synthase; part of the gene cluster that mediates the biosynthesis of the host-selective toxins (HSTs) ACR-toxins responsible for brown spot of rough lemon disease by the rough lemon pathotype (PubMed:22835272). ACR-toxins cause uncoupling of mitochondrial oxidative-phosphorylation similar to that of classic protonophore (PubMed:22846083). The structure of the major form of ACR-toxin (ACR-toxin I) consists of an alpha-dihydropyrone ring in a 19-carbon polyalcohol, a typical polyketide structure. Minor toxins were characterized as having a pyrone ring with polyalcohol side chains different in length and showing weaker toxicity (PubMed:22846083). The highly reducing polyketide synthase ACRTS2 has all necessary enzymatic domains for multiple cycles of condensation and beta-keto processing (PubMed:22779742). The cytochrome P450 monooxygenase ACRTS1 has also been shown to be essential for ACR-toxin biosynthesis, however its exact role in the pathway has not been elucidated yet (PubMed:22779742).
  Evidence for the pathway: experimental (PMID:22835272)
Member: Abhydrolase domain-containing protein ACTT2, gene ACTT2, UniProt C9K1M7, EC 3.1.1.-
  Location: Peroxisome
  Function: Abhydrolase domain-containing protein; part of the gene clusters that mediate the biosynthesis of the host-selective toxins (HSTs) ACT-toxins responsible for brown spot of tangerine disease by the tangerine pathotype which affects tangerines and mandarins (PubMed:18944496, PubMed:18986255). ACT-toxins consist of three moieties, 9,10-epoxy-8-hydroxy-9-methyl-decatrienoic acid (EDA), valine and a polyketide (PubMed:22846083). ACT-toxin I is toxic to both citrus and pear; toxin II the 5''-deoxy derivative of ACT-toxin I, is highly toxic to pear and slightly toxic to citrus (PubMed:22846083). On cellular level, ACT-toxins affect plasma membrane of susceptible cells and cause a sudden increase in loss of K(+) after a few minutes of toxin treatment (PubMed:22846083). The acyl-CoA ligase ACTT1, the hydrolase ACTT2, the enoyl-CoA hydratases ACTT3 and ACTT6, and the acyl-CoA synthetase ACTT5 are all involved in the biosynthesis of the AK-, AF- and ACT-toxin common 9,10-epoxy-8-hydroxy-9-methyl-decatrienoic acid (EDA) structural moiety (PubMed:18944496, PubMed:18986255, PubMed:19271978). The exact role of each enzyme, and of additional enzymes identified within the AF-toxin clusters have still to be determined (PubMed:18944496, PubMed:18986255, PubMed:19271978). On the other hand, ACTTS1 to ACTTS4 are specific to the tangerine pathotype (PubMed:22846083). The function of ACTTS3 is to elongate the polyketide chain portion of ACT-toxin that is unique to this toxin (PubMed:20192828). The enoyl-reductase ACTTS2 might complement the missing enoyl-reductase (ER) domain in ACTTS3 in the synthesis of the polyketide portion of ACT-toxin (PubMed:20055645). The roles of the nonribosomal peptide synthetases-related proteins ACTTS1 and ACTTS4 have also still not been elucidated (PubMed:22846083).
  Evidence for the pathway: experimental (PMID:18986255)
Member: Abhydrolase domain-containing protein ACTT2-1, gene ACTT2-1, UniProt C9K1M8, EC 3.1.1.-
  Location: Peroxisome
  Function: Abhydrolase domain-containing protein; part of the gene clusters that mediate the biosynthesis of the host-selective toxins (HSTs) ACT-toxins responsible for brown spot of tangerine disease by the tangerine pathotype which affects tangerines and mandarins (PubMed:18944496, PubMed:18986255). ACT-toxins consist of three moieties, 9,10-epoxy-8-hydroxy-9-methyl-decatrienoic acid (EDA), valine and a polyketide (PubMed:22846083). ACT-toxin I is toxic to both citrus and pear; toxin II the 5''-deoxy derivative of ACT-toxin I, is highly toxic to pear and slightly toxic to citrus (PubMed:22846083). On cellular level, ACT-toxins affect plasma membrane of susceptible cells and cause a sudden increase in loss of K(+) after a few minutes of toxin treatment (PubMed:22846083). The acyl-CoA ligase ACTT1, the hydrolase ACTT2, the enoyl-CoA hydratases ACTT3 and ACTT6, and the acyl-CoA synthetase ACTT5 are all involved in the biosynthesis of the AK-, AF- and ACT-toxin common 9,10-epoxy-8-hydroxy-9-methyl-decatrienoic acid (EDA) structural moiety (PubMed:18944496, PubMed:18986255, PubMed:19271978). The exact role of each enzyme, and of additional enzymes identified within the AF-toxin clusters have still to be determined (PubMed:18944496, PubMed:18986255, PubMed:19271978). On the other hand, ACTTS1 to ACTTS4 are specific to the tangerine pathotype (PubMed:22846083). The function of ACTTS3 is to elongate the polyketide chain portion of ACT-toxin that is unique to this toxin (PubMed:20192828). The enoyl-reductase ACTTS2 might complement the missing enoyl-reductase (ER) domain in ACTTS3 in the synthesis of the polyketide portion of ACT-toxin (PubMed:20055645). The roles of the nonribosomal peptide synthetases-related proteins ACTTS1 and ACTTS4 have also still not been elucidated (PubMed:22846083).
  Evidence for the pathway: experimental (PMID:18986255)
Member: Abhydrolase domain-containing protein ACTT2-2, gene ACTT2-2, UniProt C9K1M9, EC 3.1.1.-
  Location: Peroxisome
  Function: Abhydrolase domain-containing protein; part of the gene clusters that mediate the biosynthesis of the host-selective toxins (HSTs) ACT-toxins responsible for brown spot of tangerine disease by the tangerine pathotype which affects tangerines and mandarins (PubMed:18944496, PubMed:18986255). ACT-toxins consist of three moieties, 9,10-epoxy-8-hydroxy-9-methyl-decatrienoic acid (EDA), valine and a polyketide (PubMed:22846083). ACT-toxin I is toxic to both citrus and pear; toxin II the 5''-deoxy derivative of ACT-toxin I, is highly toxic to pear and slightly toxic to citrus (PubMed:22846083). On cellular level, ACT-toxins affect plasma membrane of susceptible cells and cause a sudden increase in loss of K(+) after a few minutes of toxin treatment (PubMed:22846083). The acyl-CoA ligase ACTT1, the hydrolase ACTT2, the enoyl-CoA hydratases ACTT3 and ACTT6, and the acyl-CoA synthetase ACTT5 are all involved in the biosynthesis of the AK-, AF- and ACT-toxin common 9,10-epoxy-8-hydroxy-9-methyl-decatrienoic acid (EDA) structural moiety (PubMed:18944496, PubMed:18986255, PubMed:19271978). The exact role of each enzyme, and of additional enzymes identified within the AF-toxin clusters have still to be determined (PubMed:18944496, PubMed:18986255, PubMed:19271978). On the other hand, ACTTS1 to ACTTS4 are specific to the tangerine pathotype (PubMed:22846083). The function of ACTTS3 is to elongate the polyketide chain portion of ACT-toxin that is unique to this toxin (PubMed:20192828). The enoyl-reductase ACTTS2 might complement the missing enoyl-reductase (ER) domain in ACTTS3 in the synthesis of the polyketide portion of ACT-toxin (PubMed:20055645). The roles of the nonribosomal peptide synthetases-related proteins ACTTS1 and ACTTS4 have also still not been elucidated (PubMed:22846083).
  Evidence for the pathway: experimental (PMID:18986255)
Member: Abhydrolase domain-containing protein ACTT2-3, gene ACTT2-3, UniProt C9K1N0, EC 3.1.1.-
  Location: Peroxisome
  Function: Abhydrolase domain-containing protein; part of the gene clusters that mediate the biosynthesis of the host-selective toxins (HSTs) ACT-toxins responsible for brown spot of tangerine disease by the tangerine pathotype which affects tangerines and mandarins (PubMed:18944496, PubMed:18986255). ACT-toxins consist of three moieties, 9,10-epoxy-8-hydroxy-9-methyl-decatrienoic acid (EDA), valine and a polyketide (PubMed:22846083). ACT-toxin I is toxic to both citrus and pear; toxin II the 5''-deoxy derivative of ACT-toxin I, is highly toxic to pear and slightly toxic to citrus (PubMed:22846083). On cellular level, ACT-toxins affect plasma membrane of susceptible cells and cause a sudden increase in loss of K(+) after a few minutes of toxin treatment (PubMed:22846083). The acyl-CoA ligase ACTT1, the hydrolase ACTT2, the enoyl-CoA hydratases ACTT3 and ACTT6, and the acyl-CoA synthetase ACTT5 are all involved in the biosynthesis of the AK-, AF- and ACT-toxin common 9,10-epoxy-8-hydroxy-9-methyl-decatrienoic acid (EDA) structural moiety (PubMed:18944496, PubMed:18986255, PubMed:19271978). The exact role of each enzyme, and of additional enzymes identified within the AF-toxin clusters have still to be determined (PubMed:18944496, PubMed:18986255, PubMed:19271978). On the other hand, ACTTS1 to ACTTS4 are specific to the tangerine pathotype (PubMed:22846083). The function of ACTTS3 is to elongate the polyketide chain portion of ACT-toxin that is unique to this toxin (PubMed:20192828). The enoyl-reductase ACTTS2 might complement the missing enoyl-reductase (ER) domain in ACTTS3 in the synthesis of the polyketide portion of ACT-toxin (PubMed:20055645). The roles of the nonribosomal peptide synthetases-related proteins ACTTS1 and ACTTS4 have also still not been elucidated (PubMed:22846083).
  Evidence for the pathway: experimental (PMID:18986255)
Member: Enoyl-CoA hydratase ACTT3, gene ACTT3, UniProt Q589W8, EC 4.2.1.17
  a (3S)-3-hydroxyacyl-CoA = a (2E)-enoyl-CoA + H2O [RHEA:16105]
  a 4-saturated-(3S)-3-hydroxyacyl-CoA = a (3E)-enoyl-CoA + H2O [RHEA:20724]
  Location: Peroxisome
  Evidence for the pathway: curator inference (PMID:18986255)
Member: Acyl-CoA synthetase ACTT5, gene ACTT5, UniProt C5NN18, EC 6.2.1.-
  Function: Acyl-CoA synthetase; part of the gene clusters that mediate the biosynthesis of the host-selective toxins (HSTs) ACT-toxins responsible for brown spot of tangerine disease by the tangerine pathotype which affects tangerines and mandarins (PubMed:19271978). ACT-toxins consist of three moieties, 9,10-epoxy-8-hydroxy-9-methyl-decatrienoic acid (EDA), valine and a polyketide (PubMed:22846083). ACT-toxin I is toxic to both citrus and pear; toxin II the 5''-deoxy derivative of ACT-toxin I, is highly toxic to pear and slightly toxic to citrus (PubMed:22846083). On cellular level, ACT-toxins affect plasma membrane of susceptible cells and cause a sudden increase in loss of K(+) after a few minutes of toxin treatment (PubMed:22846083). The acyl-CoA ligase ACTT1, the hydrolase ACTT2, the enoyl-CoA hydratases ACTT3 and ACTT6, and the acyl-CoA synthetase ACTT5 are all involved in the biosynthesis of the AK-, AF- and ACT-toxin common 9,10-epoxy-8-hydroxy-9-methyl-decatrienoic acid (EDA) structural moiety (PubMed:18944496, PubMed:18986255, PubMed:19271978). The exact role of each enzyme, and of additional enzymes identified within the AF-toxin clusters have still to be determined (PubMed:18944496, PubMed:18986255, PubMed:19271978). On the other hand, ACTTS1 to ACTTS4 are specific to the tangerine pathotype (PubMed:22846083). The function of ACTTS3 is to elongate the polyketide chain portion of ACT-toxin that is unique to this toxin (PubMed:20192828). The enoyl-reductase ACTTS2 might complement the missing enoyl-reductase (ER) domain in ACTTS3 in the synthesis of the polyketide portion of ACT-toxin (PubMed:20055645). The roles of the nonribosomal peptide synthetases-related proteins ACTTS1 and ACTTS4 have also still not been elucidated (PubMed:22846083).
  Evidence for the pathway: experimental (PMID:19271978)
Member: Enoyl-CoA hydratase ACTT6, gene ACTT6, UniProt C5NN19, EC 4.2.1.-
  Function: Enoyl-CoA hydratase; part of the gene clusters that mediate the biosynthesis of the host-selective toxins (HSTs) ACT-toxins responsible for brown spot of tangerine disease by the tangerine pathotype which affects tangerines and mandarins (PubMed:19271978). ACT-toxins consist of three moieties, 9,10-epoxy-8-hydroxy-9-methyl-decatrienoic acid (EDA), valine and a polyketide (PubMed:22846083). ACT-toxin I is toxic to both citrus and pear; toxin II the 5''-deoxy derivative of ACT-toxin I, is highly toxic to pear and slightly toxic to citrus (PubMed:22846083). On cellular level, ACT-toxins affect plasma membrane of susceptible cells and cause a sudden increase in loss of K(+) after a few minutes of toxin treatment (PubMed:22846083). The acyl-CoA ligase ACTT1, the hydrolase ACTT2, the enoyl-CoA hydratases ACTT3 and ACTT6, and the acyl-CoA synthetase ACTT5 are all involved in the biosynthesis of the AK-, AF- and ACT-toxin common 9,10-epoxy-8-hydroxy-9-methyl-decatrienoic acid (EDA) structural moiety (PubMed:18944496, PubMed:18986255, PubMed:19271978). The exact role of each enzyme, and of additional enzymes identified within the AF-toxin clusters have still to be determined (PubMed:18944496, PubMed:18986255, PubMed:19271978). On the other hand, ACTTS1 to ACTTS4 are specific to the tangerine pathotype (PubMed:22846083). The function of ACTTS3 is to elongate the polyketide chain portion of ACT-toxin that is unique to this toxin (PubMed:20192828). The enoyl-reductase ACTTS2 might complement the missing enoyl-reductase (ER) domain in ACTTS3 in the synthesis of the polyketide portion of ACT-toxin (PubMed:20055645). The roles of the nonribosomal peptide synthetases-related proteins ACTTS1 and ACTTS4 have also still not been elucidated (PubMed:22846083).
  Evidence for the pathway: experimental (PMID:19271978)
Member: Nonribosomal peptide synthetase ACTTS1, gene ACTTS1, UniProt A0A125SUR4, EC 6.3.2.-
  Function: Nonribosomal peptide synthetase; part of the gene clusters that mediate the biosynthesis of the host-selective toxins (HSTs) ACT-toxins responsible for brown spot of tangerine disease by the tangerine pathotype which affects tangerines and mandarins (PubMed:19271978). ACT-toxins consist of three moieties, 9,10-epoxy-8-hydroxy-9-methyl-decatrienoic acid (EDA), valine and a polyketide (PubMed:22846083). ACT-toxin I is toxic to both citrus and pear; toxin II the 5''-deoxy derivative of ACT-toxin I, is highly toxic to pear and slightly toxic to citrus (PubMed:22846083). On cellular level, ACT-toxins affect plasma membrane of susceptible cells and cause a sudden increase in loss of K(+) after a few minutes of toxin treatment (PubMed:22846083). The acyl-CoA ligase ACTT1, the hydrolase ACTT2, the enoyl-CoA hydratases ACTT3 and ACTT6, and the acyl-CoA synthetase ACTT5 are all involved in the biosynthesis of the AK-, AF- and ACT-toxin common 9,10-epoxy-8-hydroxy-9-methyl-decatrienoic acid (EDA) structural moiety (PubMed:18944496, PubMed:18986255, PubMed:19271978). The exact role of each enzyme, and of additional enzymes identified within the AF-toxin clusters have still to be determined (PubMed:18944496, PubMed:18986255, PubMed:19271978). On the other hand, ACTTS1 to ACTTS4 are specific to the tangerine pathotype (PubMed:22846083). The function of ACTTS3 is to elongate the polyketide chain portion of ACT-toxin that is unique to this toxin (PubMed:20192828). The enoyl-reductase ACTTS2 might complement the missing enoyl-reductase (ER) domain in ACTTS3 in the synthesis of the polyketide portion of ACT-toxin (PubMed:20055645). The roles of the nonribosomal peptide synthetases-related proteins ACTTS1 and ACTTS4 have also still not been elucidated (PubMed:22846083).
  Evidence for the pathway: curator inference
Member: Trans-enoyl reductase ACTTS2, gene ACTTS2, UniProt D7UPN2, EC 1.-.-.-
  Function: Trans-enoyl reductase; part of the gene clusters that mediate the biosynthesis of the host-selective toxins (HSTs) ACT-toxins responsible for brown spot of tangerine disease by the tangerine pathotype which affects tangerines and mandarins (PubMed:19271978). ACT-toxins consist of three moieties, 9,10-epoxy-8-hydroxy-9-methyl-decatrienoic acid (EDA), valine and a polyketide (PubMed:22846083). ACT-toxin I is toxic to both citrus and pear; toxin II the 5''-deoxy derivative of ACT-toxin I, is highly toxic to pear and slightly toxic to citrus (PubMed:22846083). On cellular level, ACT-toxins affect plasma membrane of susceptible cells and cause a sudden increase in loss of K(+) after a few minutes of toxin treatment (PubMed:22846083). The acyl-CoA ligase ACTT1, the hydrolase ACTT2, the enoyl-CoA hydratases ACTT3 and ACTT6, and the acyl-CoA synthetase ACTT5 are all involved in the biosynthesis of the AK-, AF- and ACT-toxin common 9,10-epoxy-8-hydroxy-9-methyl-decatrienoic acid (EDA) structural moiety (PubMed:18944496, PubMed:18986255, PubMed:19271978). The exact role of each enzyme, and of additional enzymes identified within the AF-toxin clusters have still to be determined (PubMed:18944496, PubMed:18986255, PubMed:19271978). On the other hand, ACTTS1 to ACTTS4 are specific to the tangerine pathotype (PubMed:22846083). The function of ACTTS3 is to elongate the polyketide chain portion of ACT-toxin that is unique to this toxin (PubMed:20192828). The enoyl-reductase ACTTS2 might complement the missing enoyl-reductase (ER) domain in ACTTS3 in the synthesis of the polyketide portion of ACT-toxin (PubMed:20055645). The roles of the nonribosomal peptide synthetases-related proteins ACTTS1 and ACTTS4 have also still not been elucidated (PubMed:22846083).
  Evidence for the pathway: experimental (PMID:20055645)
Member: Highly reducing polyketide synthase ACTTS3, gene ACTTS3, UniProt D9N1A1, EC 2.3.1.-
  Cofactors: pantetheine 4'-phosphate
  Function: Highly reducing polyketide synthase; part of the gene clusters that mediate the biosynthesis of the host-selective toxins (HSTs) ACT-toxins responsible for brown spot of tangerine disease by the tangerine pathotype which affects tangerines and mandarins (PubMed:19271978). ACT-toxins consist of three moieties, 9,10-epoxy-8-hydroxy-9-methyl-decatrienoic acid (EDA), valine and a polyketide (PubMed:22846083). ACT-toxin I is toxic to both citrus and pear; toxin II the 5''-deoxy derivative of ACT-toxin I, is highly toxic to pear and slightly toxic to citrus (PubMed:22846083). On cellular level, ACT-toxins affect plasma membrane of susceptible cells and cause a sudden increase in loss of K(+) after a few minutes of toxin treatment (PubMed:22846083). The acyl-CoA ligase ACTT1, the hydrolase ACTT2, the enoyl-CoA hydratases ACTT3 and ACTT6, and the acyl-CoA synthetase ACTT5 are all involved in the biosynthesis of the AK-, AF- and ACT-toxin common 9,10-epoxy-8-hydroxy-9-methyl-decatrienoic acid (EDA) structural moiety (PubMed:18944496, PubMed:18986255, PubMed:19271978). The exact role of each enzyme, and of additional enzymes identified within the AF-toxin clusters have still to be determined (PubMed:18944496, PubMed:18986255, PubMed:19271978). On the other hand, ACTTS1 to ACTTS4 are specific to the tangerine pathotype (PubMed:22846083). The function of ACTTS3 is to elongate the polyketide chain portion of ACT-toxin that is unique to this toxin (PubMed:20192828). The enoyl-reductase ACTTS2 might complement the missing enoyl-reductase (ER) domain in ACTTS3 in the synthesis of the polyketide portion of ACT-toxin (PubMed:20055645). The roles of the nonribosomal peptide synthetases-related proteins ACTTS1 and ACTTS4 have also still not been elucidated (PubMed:22846083).
  Evidence for the pathway: experimental (PMID:20192828)
Member: Nonribosomal peptide synthetase ACTTS4, gene ACTTS4, UniProt A0A125SUR3, EC 6.3.2.-
  Function: Nonribosomal peptide synthetase; part of the gene clusters that mediate the biosynthesis of the host-selective toxins (HSTs) ACT-toxins responsible for brown spot of tangerine disease by the tangerine pathotype which affects tangerines and mandarins (PubMed:19271978). ACT-toxins consist of three moieties, 9,10-epoxy-8-hydroxy-9-methyl-decatrienoic acid (EDA), valine and a polyketide (PubMed:22846083). ACT-toxin I is toxic to both citrus and pear; toxin II the 5''-deoxy derivative of ACT-toxin I, is highly toxic to pear and slightly toxic to citrus (PubMed:22846083). On cellular level, ACT-toxins affect plasma membrane of susceptible cells and cause a sudden increase in loss of K(+) after a few minutes of toxin treatment (PubMed:22846083). The acyl-CoA ligase ACTT1, the hydrolase ACTT2, the enoyl-CoA hydratases ACTT3 and ACTT6, and the acyl-CoA synthetase ACTT5 are all involved in the biosynthesis of the AK-, AF- and ACT-toxin common 9,10-epoxy-8-hydroxy-9-methyl-decatrienoic acid (EDA) structural moiety (PubMed:18944496, PubMed:18986255, PubMed:19271978). The exact role of each enzyme, and of additional enzymes identified within the AF-toxin clusters have still to be determined (PubMed:18944496, PubMed:18986255, PubMed:19271978). On the other hand, ACTTS1 to ACTTS4 are specific to the tangerine pathotype (PubMed:22846083). The function of ACTTS3 is to elongate the polyketide chain portion of ACT-toxin that is unique to this toxin (PubMed:20192828). The enoyl-reductase ACTTS2 might complement the missing enoyl-reductase (ER) domain in ACTTS3 in the synthesis of the polyketide portion of ACT-toxin (PubMed:20055645). The roles of the nonribosomal peptide synthetases-related proteins ACTTS1 and ACTTS4 have also still not been elucidated (PubMed:22846083).
  Evidence for the pathway: curator inference
Member: Acyl-CoA ligase AFT1-1, gene AFT1-1, UniProt Q96VB5, EC 6.2.1.-
  Location: Peroxisome
  Function: Acyl-CoA ligase; part of the gene clusters that mediate the biosynthesis of the host-selective toxins (HSTs) AF-toxins responsible for Alternaria black spot of strawberry disease by the strawberry pathotype (PubMed:12019223). AF-toxin I and III are valine derivatives of 2,3-dyhydroxy-isovaleric acid and 2-hydroxy-isovaleric acid respectively, while AF II is an isoleucine derivative of 2-hydroxy-valeric acid (PubMed:15066029, PubMed:22846083, Ref.3). These derivatives are bound to a 9,10-epoxy-8-hydroxy-9-methyl-decatrienoic acid (EDA) moiety (PubMed:15066029, PubMed:22846083, Ref.3). On cellular level, AF-toxins affect plasma membrane of susceptible cells and cause a sudden increase in loss of K(+) after a few minutes of toxin treatment (PubMed:22846083). The aldo-keto reductase AFTS1 catalyzes the conversion of 2-keto-isovaleric acid (2-KIV) to 2-hydroxy-isovaleric acid (2-HIV) by reduction of its ketone to an alcohol (PubMed:15066029). The acyl-CoA ligase AFT1, the hydrolase AFT2 and the enoyl-CoA hydratases AFT3 and AFT6, but also the polyketide synthase AFT9, the acyl-CoA dehydrogenase AFT10, the cytochrome P450 monooxygenase AFT11 and the oxidoreductase AFT12 are all involved in the biosynthesis of the AK-, AF- and ACT-toxin common EDA structural moiety (PubMed:12019223, PubMed:18986255, Ref.3). The exact role of each enzyme, and of additional enzymes identified within the AF-toxin clusters have still to be determined (PubMed:12019223, PubMed:18986255, Ref.3).
  Evidence for the pathway: experimental (PMID:12019223)
Member: Acyl-CoA dehydrogenase AFT10-1, gene AFT10-1, UniProt Q50LG2, EC 1.-.-.-
  Cofactors: FAD
  Function: Acyl-CoA dehydrogenase; part of the gene clusters that mediate the biosynthesis of the host-selective toxins (HSTs) AF-toxins responsible for Alternaria black spot of strawberry disease by the strawberry pathotype (Ref.1). AF-toxin I and III are valine derivatives of 2,3-dyhydroxy-isovaleric acid and 2-hydroxy-isovaleric acid respectively, while AF II is an isoleucine derivative of 2-hydroxy-valeric acid (PubMed:15066029, PubMed:22846083, Ref.1). These derivatives are bound to a 9,10-epoxy-8-hydroxy-9-methyl-decatrienoic acid (EDA) moiety (PubMed:15066029, PubMed:22846083, Ref.1). On cellular level, AF-toxins affect plasma membrane of susceptible cells and cause a sudden increase in loss of K(+) after a few minutes of toxin treatment (PubMed:22846083). The aldo-keto reductase AFTS1 catalyzes the conversion of 2-keto-isovaleric acid (2-KIV) to 2-hydroxy-isovaleric acid (2-HIV) by reduction of its ketone to an alcohol (PubMed:15066029). The acyl-CoA ligase AFT1, the hydrolase AFT2 and the enoyl-CoA hydratases AFT3 and AFT6, but also the polyketide synthase AFT9, the acyl-CoA dehydrogenase AFT10, the cytochrome P450 monooxygenase AFT11 and the oxidoreductase AFT12 are all involved in the biosynthesis of the AK-, AF- and ACT-toxin common EDA structural moiety (PubMed:12019223, PubMed:18986255, Ref.1). The exact function of each enzyme, and of additional enzymes identified within the AF-toxin clusters have still to be determined (PubMed:12019223, PubMed:18986255, Ref.1).
  Evidence for the pathway: experimental
Member: Cytochrome P450 monooxygenase AFT11-1, gene AFT11-1, UniProt Q50LG1, EC 1.-.-.-
  Cofactors: heme
  Function: Cytochrome P450 monooxygenase; part of the gene clusters that mediate the biosynthesis of the host-selective toxins (HSTs) AF-toxins responsible for Alternaria black spot of strawberry disease by the strawberry pathotype (Ref.1). AF-toxin I and III are valine derivatives of 2,3-dyhydroxy-isovaleric acid and 2-hydroxy-isovaleric acid respectively, while AF II is an isoleucine derivative of 2-hydroxy-valeric acid (PubMed:15066029, PubMed:22846083, Ref.1). These derivatives are bound to a 9,10-epoxy-8-hydroxy-9-methyl-decatrienoic acid (EDA) moiety (PubMed:15066029, PubMed:22846083, Ref.1). On cellular level, AF-toxins affect plasma membrane of susceptible cells and cause a sudden increase in loss of K(+) after a few minutes of toxin treatment (PubMed:22846083). The aldo-keto reductase AFTS1 catalyzes the conversion of 2-keto-isovaleric acid (2-KIV) to 2-hydroxy-isovaleric acid (2-HIV) by reduction of its ketone to an alcohol (PubMed:15066029). The acyl-CoA ligase AFT1, the hydrolase AFT2 and the enoyl-CoA hydratases AFT3 and AFT6, but also the polyketide synthase AFT9, the acyl-CoA dehydrogenase AFT10, the cytochrome P450 monooxygenase AFT11 and the oxidoreductase AFT12 are all involved in the biosynthesis of the AK-, AF- and ACT-toxin common EDA structural moiety (PubMed:12019223, PubMed:18986255, Ref.1). The exact function of each enzyme, and of additional enzymes identified within the AF-toxin clusters have still to be determined (PubMed:12019223, PubMed:18986255, Ref.1).
  Evidence for the pathway: curator inference
Member: Oxidoreductase AFT12-1, gene AFT12-1, UniProt Q50LG0, EC 1.-.-.-
  Function: Oxidoreductase; part of the gene clusters that mediate the biosynthesis of the host-selective toxins (HSTs) AF-toxins responsible for Alternaria black spot of strawberry disease by the strawberry pathotype (Ref.1). AF-toxin I and III are valine derivatives of 2,3-dyhydroxy-isovaleric acid and 2-hydroxy-isovaleric acid respectively, while AF II is an isoleucine derivative of 2-hydroxy-valeric acid (PubMed:15066029, PubMed:22846083, Ref.1). These derivatives are bound to a 9,10-epoxy-8-hydroxy-9-methyl-decatrienoic acid (EDA) moiety (PubMed:15066029, PubMed:22846083, Ref.1). On cellular level, AF-toxins affect plasma membrane of susceptible cells and cause a sudden increase in loss of K(+) after a few minutes of toxin treatment (PubMed:22846083). The aldo-keto reductase AFTS1 catalyzes the conversion of 2-keto-isovaleric acid (2-KIV) to 2-hydroxy-isovaleric acid (2-HIV) by reduction of its ketone to an alcohol (PubMed:15066029). The acyl-CoA ligase AFT1, the hydrolase AFT2 and the enoyl-CoA hydratases AFT3 and AFT6, but also the polyketide synthase AFT9, the acyl-CoA dehydrogenase AFT10, the cytochrome P450 monooxygenase AFT11 and the oxidoreductase AFT12 are all involved in the biosynthesis of the AK-, AF- and ACT-toxin common EDA structural moiety (PubMed:12019223, PubMed:18986255, Ref.1). The exact function of each enzyme, and of additional enzymes identified within the AF-toxin clusters have still to be determined (PubMed:12019223, PubMed:18986255, Ref.1).
  Evidence for the pathway: curator inference
Member: Acyltransferase AFT15-1, gene AFT15-1, UniProt V5XYQ7, EC 2.3.1.-
  Function: Acyltransferase; part of the gene clusters that mediate the biosynthesis of the host-selective toxins (HSTs) AF-toxins responsible for Alternaria black spot of strawberry disease by the strawberry pathotype (Probable). AF-toxin I and III are valine derivatives of 2,3-dyhydroxy-isovaleric acid and 2-hydroxy-isovaleric acid respectively, while AF II is an isoleucine derivative of 2-hydroxy-valeric acid (PubMed:15066029, PubMed:22846083, Ref.4). These derivatives are bound to a 9,10-epoxy-8-hydroxy-9-methyl-decatrienoic acid (EDA) moiety (PubMed:15066029, PubMed:22846083, Ref.4). On cellular level, AF-toxins affect plasma membrane of susceptible cells and cause a sudden increase in loss of K(+) after a few minutes of toxin treatment (PubMed:22846083). The aldo-keto reductase AFTS1 catalyzes the conversion of 2-keto-isovaleric acid (2-KIV) to 2-hydroxy-isovaleric acid (2-HIV) by reduction of its ketone to an alcohol (PubMed:15066029). The acyl-CoA ligase AFT1, the hydrolase AFT2 and the enoyl-CoA hydratases AFT3 and AFT6, but also the polyketide synthase AFT9, the acyl-CoA dehydrogenase AFT10, the cytochrome P450 monooxygenase AFT11 and the oxidoreductase AFT12 are all involved in the biosynthesis of the AK-, AF- and ACT-toxin common EDA structural moiety (PubMed:12019223, PubMed:18986255, Ref.4). The exact function of each enzyme, and of additional enzymes identified within the AF-toxin clusters have still to be determined (PubMed:12019223, PubMed:18986255, Ref.4).
  Evidence for the pathway: curator inference
Member: Reducing polyketide synthase AFT16-1, gene AFT16-1, UniProt V5Y0F7, EC 2.3.1.-
  Function: Reducing polyketide synthase; part of the gene clusters that mediate the biosynthesis of the host-selective toxins (HSTs) AF-toxins responsible for Alternaria black spot of strawberry disease by the strawberry pathotype (Probable). AF-toxin I and III are valine derivatives of 2,3-dyhydroxy-isovaleric acid and 2-hydroxy-isovaleric acid respectively, while AF II is an isoleucine derivative of 2-hydroxy-valeric acid (PubMed:15066029, PubMed:22846083, Ref.4). These derivatives are bound to a 9,10-epoxy-8-hydroxy-9-methyl-decatrienoic acid (EDA) moiety (PubMed:15066029, PubMed:22846083, Ref.4). On cellular level, AF-toxins affect plasma membrane of susceptible cells and cause a sudden increase in loss of K(+) after a few minutes of toxin treatment (PubMed:22846083). The aldo-keto reductase AFTS1 catalyzes the conversion of 2-keto-isovaleric acid (2-KIV) to 2-hydroxy-isovaleric acid (2-HIV) by reduction of its ketone to an alcohol (PubMed:15066029). The acyl-CoA ligase AFT1, the hydrolase AFT2 and the enoyl-CoA hydratases AFT3 and AFT6, but also the polyketide synthase AFT9, the acyl-CoA dehydrogenase AFT10, the cytochrome P450 monooxygenase AFT11 and the oxidoreductase AFT12 are all involved in the biosynthesis of the AK-, AF- and ACT-toxin common EDA structural moiety (PubMed:12019223, PubMed:18986255, Ref.4). The exact function of each enzyme, and of additional enzymes identified within the AF-toxin clusters have still to be determined (PubMed:12019223, PubMed:18986255, Ref.4).
  Evidence for the pathway: curator inference

Pathway: Mycotoxin biosynthesis in Alternaria alternata (Alternaria rot fungus) (Torula alternata). (part 1 of 3)
